Relations of Homo sapiens COL23A1 in Comparative Toxicogenomics Database, through Pathway Commons
Pathway Commons computed the links between genes from records about chemicals. Many just mean that two genes share a chemical or a treatment in the cited papers.

COL23A1 has its expression controlled by NOG [PMID 27188386].
COL23A1 is affected by 2,2',4,4'-Tetrabromodiphenyl ether [PMID 23146750]; Aflatoxin B2 alpha [PMID 30157460]; Arsenic [PMID 25304211]; CGP 52608 [PMID 28238834]; Delta(9)-tetrahydrocannabinol [PMID 29691375]; acrylamide [PMID 32763439]; aflatoxin B1 [PMID 27153756, 30157460]; all-trans-retinoic acid [PMID 23724009]; aristolochic acid A [PMID 33212167]; benzo[a]pyrene [PMID 27901495, 30157460]; benzo[e]pyrene [PMID 30157460]; bis(2-ethylhexyl) phthalate [PMID 31163220]; bisphenol A [PMID 31601247]; cadmium atom [PMID 31738976]; cisplatin [PMID 27594783]; diazinon [PMID 22964155]; dorsomorphin [PMID 27188386]; fulvestrant [PMID 31601247]; methapyrilene [PMID 30157460]; panobinostat [PMID 26272509, 27188386]; rotenone [PMID 29955902]; trichostatin A [PMID 24935251, 26272509, 27188386]; valproic acid [PMID 23179753, 24383497, 24935251, 25979313, 26272509, 27188386]; vorinostat [PMID 27188386].
COL23A1 is in a complex with RORA.